# KLRC1+KLRD1
Organism: Homo sapiens

Ligands in cell-cell communication lists:
- HLA-E (HLA class I histocompatibility antigen, alpha chain E): listed by CellChatDB (via LIANA), CellPhoneDB (via LIANA), Cellinker (via LIANA), ICELLNET (via LIANA), LIANA consensus, OmniPath ligrecextra; PMID 9486650, 24223577, 28484462, 11513152, 15771571, 15728498, 20567250